Pathway: L-threonine biosynthesis
Organism: Thermoplasma volcanium (strain ATCC 51530 / DSM 4299 / JCM 9571 / NBRC 15438 / GSS1)

Class: Amino-acid biosynthesis

Sub-pathway: L-threonine from L-aspartate
Step 4 of 5: Homoserine kinase, gene thrB (TV1035), UniProt Q979X5, EC 2.7.1.39
  L-homoserine + ATP = O-phospho-L-homoserine + ADP + H(+) [RHEA:13985]
  Location: Cytoplasm
  Function: Catalyzes the ATP-dependent phosphorylation of L-homoserine to L-homoserine phosphate.
  Evidence for the pathway: by sequence model
